Reaction: NADH + H+ + 5beta-Androstane-17beta-ol-3-one <-> NAD+ + 5beta-Androstane-3beta,17beta-diol (SABIO-RK)

Equus caballus: alcohol dehydrogenase (EC 1.1.1.1), P00328. Source: Specificity of human alcohol dehydrogenase 1C*2 (gamma2gamma2) for steroids and simulation of the uncompetitive inhibition of ethanol metabolism (PMID 12604203).
  - 5beta-Androstane-17beta-ol-3-one + H+ + NADH => 5beta-Androstane-3beta,17beta-diol + NAD+; tissue liver; rate law Michaelis-Menten; recombinant; pH 7.3, 30 °C; concentration(NADH) 0.0002 M, kcat 1.2 s^-1, kcat/Km(5beta-Androstane-17beta-ol-3-one) 1.1e+05 M^-1 s^-1, Km(5beta-Androstane-17beta-ol-3-one) 1.1e-05 M
Homo sapiens: alcohol dehydrogenase (EC 1.1.1.1), ADH1C (P00326). Source: Specificity of human alcohol dehydrogenase 1C*2 (gamma2gamma2) for steroids and simulation of the uncompetitive inhibition of ethanol metabolism (PMID 12604203).
  - NADH + 5beta-Androstane-17beta-ol-3-one + H+ => NAD+ + 5beta-Androstane-3beta,17beta-diol; tissue liver; rate law Michaelis-Menten; recombinant; pH 7.3, 37 °C; Km(5beta-Androstane-17beta-ol-3-one) 4.6e-05 M, kcat 0.13 s^-1, kcat/Km(5beta-Androstane-17beta-ol-3-one) 2900 M^-1 s^-1, concentration(NADH) 0.00015 M